Molecular Pathways: The Metabolic Regulator Estrogen-Related Receptor Alpha as a Therapeutic Target in Cancer
Molecular Pathways: The Metabolic Regulator Estrogen-Related Receptor Alpha as a Therapeutic Target in Cancer. Ching-yi Chang, et al. Clin Cancer Res. ;18(22):6089-6095. PMC3500439, Figure 1

Several signaling pathways relevant to cancer pathogenesis have been shown to converge upon and regulate the expression and activity of PGC-1α and β, two key ERRα coactivators. It has been demonstrated recently that activation of HER2 and IGF-1R signaling pathways increase the expression of PGC-1β through induction of c-MYC. Similarly, activation of the mTOR/YY-1 pathway secondary to PI3K-Akt activation can induce the expression of PGC-1α. In addition, hypoxia and nutrient stress are also known inducers of PGC-1α whereas saturated fatty acids and cytokines have been shown to induce PGC-1β expression under physiological/pathological conditions. The resulting ERRα/PGC-1α/1β complex induces the expression of genes involved in the TCA cycle, OXPHOS and other processes involved in energy metabolism. ERRα has also been shown to interact with the β-catenin/TCF complex and with HIF-1 and reciprocally modulate each others’ transcriptional activities to effect cell migration and angiogenesis. ERRα activity has also been shown to be modulated by phosphorylation downstream of the HER2 signaling.

Candidate Homo sapiens genes, from OCR of the figure and alias matching: IGF1, TSC1, MTOR, YY1, IL4, WNT11
